Organism: Homo sapiens

Regulation collected from pathway and interaction resources:
FOXP3 (Forkhead box protein P3) regulates transcription of [this gene product] [HTRIdb; PMID 20554955]
42607474 acts on [this gene product] [Guide2Pharma; PMID 22983457]

Intercellular roles and location: cell surface, extracellular, intracellular, plasma membrane, plasma membrane transmembrane, receptor, transmembrane

Target: GPR174
Identifier: Q9BXC1
Protein name: Probable G protein-coupled receptor 174